Curated chemical-gene interactions, Comparative Toxicogenomics Database
Organism: organism not stated

The compound results in decreased activity of protein:
- GCH1 (PMID 7756597)

Interactions in context:
- the compound inhibits the reaction [[GCH1 protein co-treated with Guanosine Triphosphate] results in increased chemical synthesis of sapropterin] (PMID 7756597)
- the compound inhibits the reaction [[Lipopolysaccharides co-treated with IFNG protein] results in increased abundance of Nitrites] (PMID 7756597)
- Methotrexate inhibits the reaction [sepiapterin inhibits the reaction [the compound inhibits the reaction [[Lipopolysaccharides co-treated with IFNG protein] results in increased abundance of Nitrites]]] (PMID 7756597)
- sepiapterin inhibits the reaction [the compound inhibits the reaction [[Lipopolysaccharides co-treated with IFNG protein] results in increased abundance of Nitrites]] (PMID 7756597)

Compound: 2,4-diaminohypoxanthine (MeSH C017202)
